Mannitol Metabolism in Streptomyces coelicolor A3(2)
Subsystem of Sco-GEM, a genome-scale metabolic model of Streptomyces coelicolor A3(2). It holds 1 reaction.
The model file names no subsystems; reactions are grouped by the subsystem or pathway that their identifiers have in BiGG, VMH, KEGG or MetaCyc, so a group may be only a fragment of its pathway.

reaction | equation | compartment | EC | gene rule | PMID
mannitol 2-dehydrogenase | D-Mannitol + NAD+ <-> D-Fructose + H+ + NADH | cytoplasm | 1.1.1.67 | - | -